Curated chemical-gene interactions, Comparative Toxicogenomics Database
Organism: Mus musculus

The compound results in increased expression of protein:
- Sigmar1, Star, Vdac2 (PMID 22923735)

The compound binds to protein:
- Sigmar1 (PMID 22923735)

Compound: 5,6-dimethoxy-3-methyl-N-phenyl-N-(3-(piperidin-1-yl)propyl)benzofuran-2-carboxamide (MeSH C577635)
